Other reactions (part 23 of 36)

ModelSEED model template for human. Each reaction is followed by the functional roles that bring it into a model.

CoA + 3,22-dioxochol-4-en-24-oyl-CoA <=> Acetyl-CoA + 3-one-23,24-bisnorchol-4-en-22-yl-CoA (rxn23126; gapfilling)
Androstenedione + Acceptor <=> Androsta-1,4-diene-3,17-dione + Donor-H2 (rxn23127; gapfilling)
O-Acetyl-L-serine + Selenide <=> Acetate + Selenocysteine (rxn23132; gapfilling)
O-Phospho-L-homoserine + Selenocysteine <=> Phosphate + Selenocystathionine (rxn23134; gapfilling)
5-Methyltetrahydropteroyltri-L-glutamate + Selenohomocysteine <=> Selenomethionine + tetrahydropteroyl tri-L-glutamate (rxn23136; gapfilling)
H+ + Se-Methylselenomethionine => CO2 + DMSeP-amine (rxn23137; gapfilling)
H2O + O2 + DMSeP-amine => NH3 + H2O2 + 3-dimethylselenopropionaldehyde (rxn23138; gapfilling)
3-dimethylselenopropionaldehyde => DMSeP (rxn23139; gapfilling)
NADH + O2 + H+ + Androstenedione => H2O + NAD + 9alpha-hydroxy-4-androstene-3,17-dione (rxn23140; gapfilling)
NADH + O2 + H+ + 3-one-23,24-bisnorchol-4-en-22-yl-CoA => H2O + NAD + 9alpha-hydroxy-3-oxo-23,24-bisnorchol-4-en-22-CoA (rxn23141; gapfilling)
NADH + O2 + H+ + 1,4-BNC-CoA => H2O + NAD + 9alpha-hydroxy-1,4-BNC-CoA (rxn23142; gapfilling)
Acceptor + 3-one-23,24-bisnorchol-4-en-22-yl-CoA <=> 1,4-BNC-CoA + Donor-H2 (rxn23144; gapfilling)
Acceptor + 3-one-23,24-bisnorchol-4-en-22-yl-CoA <=> 3-oxo-23,24-bisnorchol-4,17(20)-dien-22-oyl-CoA + Donor-H2 (rxn23146; gapfilling)
H2O + 3-[(3aS,4S,5R,7aS)-5-hydroxy-7a-methyl-1-oxo-octahydro-1H-inden-4-yl]-3-oxopropanoyl-CoA => Acetyl-CoA + H+ + 3-[(3aS,4S,5R,7aS)-5-hydroxy-7a-methyl-1-oxo-octahydro-1H-indene-4-carboxylate (rxn23154; gapfilling)
(6S)-6-beta-Hydroxy-1,4,5,6-tetrahydronicotinamide-adenine dinucleotide => H2O + NADH (rxn23156; gapfilling)
O2 + Arachidonate + Donor-H2 <=> 2 H2O + Eicosapentaenoic acid + Acceptor (rxn23158; gapfilling)
O2 + Linoleate => (9R,10E,12Z)-9-hydroperoxy-10,12-octadecadienoate (rxn23160; gapfilling)
DMSeP <=> H+ + Acrylate + Dimethyl selenide (rxn23161; gapfilling)
O2 + Linoleate + Donor-H2 <=> 2 H2O + Linolenate + Acceptor (rxn23165; gapfilling)
2-Oxoglutarate + dTDP-3-amino-3,4,6-trideoxy-alpha-D-glucopyranose <=> L-Glutamate + dTDP-3-oxo-3,4,6-trideoxy-alpha-D-glucopyranose (rxn23168; gapfilling)
O2 + Oleate + Donor-H2 <=> 2 H2O + Linoleate + Acceptor (rxn23171; gapfilling)
Malonyl-CoA + Malonyl-acyl-carrierprotein- + a gamma linolenoyl [acp] <=> CO2 + ACP + 3-oxo-dihomo gamma linolenoyl-[acp] (rxn23172; gapfilling)
O2 + Cholesterol => H2O2 + cholest-5-en-3-one (rxn23174; gapfilling)
O2 + Arachidonate + Donor-H2 <=> 2 H2O + Adrenic acid + Acceptor (rxn23175; gapfilling)
ATP + CoA + 3,24-dioxo-cholest-4-en-26-oate => PPi + AMP + 3,24-dioxocholest-4-en-26-oyl-CoA (rxn23176; gapfilling)
H2O + 3-oxo-24-(isopropanoyl)-cholest-4,24-dien-26-oyl-CoA => Propionyl-CoA + 3,24-dioxo-cholest-4-en-26-oate (rxn23177; gapfilling)
ATP + H2CO3 + 3-oxo-24-ethyl-cholest-4,24-dien-26-oyl-CoA => ADP + Phosphate + H+ + 3-oxo-24-(isopropanoyl)-cholest-4,24-dien-26-oyl-CoA (rxn23178; gapfilling)
Acceptor + 3-oxo-24-ethyl-cholest-4-en-26-oyl-CoA <=> 3-oxo-24-ethyl-cholest-4,24-dien-26-oyl-CoA + Donor-H2 (rxn23179; gapfilling)
ATP + CoA + 3-oxo-24-ethyl-cholest-4-en-26-oate <=> PPi + AMP + 3-oxo-24-ethyl-cholest-4-en-26-oyl-CoA (rxn23180; gapfilling)
H2O + NAD + 3-oxo-24-ethyl-26-al-cholest-4-ene <=> NADH + 2 H+ + 3-oxo-24-ethyl-cholest-4-en-26-oate (rxn23181; gapfilling)
NAD + 3-oxo-24-ethyl-26-hydroxy-cholest-4-ene <=> NADH + H+ + 3-oxo-24-ethyl-26-al-cholest-4-ene (rxn23182; gapfilling)
NADH + O2 + H+ + 3-oxo-24-ethyl-cholest-4-ene => H2O + NAD + 3-oxo-24-ethyl-26-hydroxy-cholest-4-ene (rxn23183; gapfilling)
5 H+ + Malonyl-CoA + Linolenate <=> H2O + CoA + CO2 + ETA (rxn23186; gapfilling)
O2 + ETA + Donor-H2 <=> 2 H2O + Acceptor + eicosatetraenoate (rxn23187; gapfilling)
S-Adenosyl-L-methionine + (2R)-4-hydroxy-3-oxo-3,4-dihydro-2H-1,4-benzoxazin-2-yl beta-D-glucopyranoside <=> S-Adenosyl-homocysteine + H+ + 4-O-met-DIBOA-Glc (rxn23188; gapfilling)
O2 + Docosapentaenoic acid + Donor-H2 <=> 2 H2O + H+ + Docosahexaenoic acid + Acceptor (rxn23189; gapfilling)
Phosphoenolpyruvate + CPD-13838 <=> Phosphate + CPD-13840 (rxn23190; gapfilling)
2-Oxoglutarate + dTDP-3-amino-3,6-dideoxy-alpha-D-glucopyranose <=> L-Glutamate + dTDP-3-oxo-6-deoxy-alpha-D-glucose (rxn23191; gapfilling)
2-Oxoglutarate + UDP-4-amino-4,6-dideoxy-alpha-D-N-acetyl-D-glucosamine <=> L-Glutamate + UDP-2-acetamido-2,6-dideoxy-alpha-D-xylo-4-hexulose (rxn23192; gapfilling)
H2O + m7G5-pppR-mRNAs <=> 2 H+ + 7-Methylguanosine 5'-diphosphate + mRNAs-with-5-monophosphate (rxn23193; gapfilling)
H2O + m7G5-pppR-mRNAs <=> 2 H+ + 7-Methylguanosine 5'-phosphate + mRNAs-with-5-diphosphate (rxn23194; gapfilling)
NADH + O2 + H+ + Cholestenone => H2O + NAD + 3-oxocholest-4-en-26-ol (rxn23197; gapfilling)
H2O + NAD + 3-oxocholest-4-en-26-al <=> NADH + 2 H+ + 3-oxocholest-4-en-26-oate (rxn23198; gapfilling)
NAD + 3-oxocholest-4-en-26-ol <=> NADH + H+ + 3-oxocholest-4-en-26-al (rxn23199; gapfilling)
S-Adenosyl-L-methionine + N-demethyllincomycin <=> S-Adenosyl-homocysteine + H+ + lincomycin A (rxn23201; gapfilling)
5-(L-Alanin-3-yl)-2-hydroxy-cis,cis-muconate 6-semialdehyde <=> H2O + H+ + (4Z)-4-[(2E)-3-carboxylato-3-hydroxyprop-2-en-1-ylidene]-3,4-dihydro-2H-pyrrole-2-carboxylate (rxn23203; gapfilling)
H+ + (4Z)-4-[(2E)-3-carboxylato-3-hydroxyprop-2-en-1-ylidene]-3,4-dihydro-2H-pyrrole-2-carboxylate <=> 4-(3-carboxy-3-oxo-propenyl)-2,3-dihydro-1H-pyrrole-2-carboxylate (rxn23204; gapfilling)
5-(L-Alanin-3-yl)-2-hydroxy-cis,cis-muconate 6-semialdehyde => H2O + H+ + muscaflavin (rxn23205; gapfilling)
1,2,3,6-tetradehydro-propylproline => 4-(3-carboxy-3-oxo-propenyl)-2,3-dihydro-1H-pyrrole-2-carboxylate (rxn23208; gapfilling)
NADPH + Glutathioselenol <=> NADP + GSH + Selenide (rxn23215; gapfilling)
Glutathioselenol <=> GSH + Selenium (rxn23216; gapfilling)
2,3-Dioxo-L-gulonate => 2-carboxy-L-xylonolactone (rxn23218; gapfilling)
H2O + 2-carboxy-L-xylonolactone => H+ + 2-carboxy-L-threo-pentonate (rxn23219; gapfilling)
2,3-cyclic oxalyl theronolactone <=> 3,4-cyclic oxalyl theronolactone (rxn23220; gapfilling)
H2O + 3,4-cyclic oxalyl theronolactone => H+ + 4-O-oxalyl-L-threonate (rxn23221; gapfilling)
H2O + 4-O-oxalyl-L-threonate <=> H+ + Oxalate + Threonate (rxn23222; gapfilling)
Threonate => Tartrate (rxn23224; gapfilling)
L-Ascorbate + 2 Cytochromes-C-Oxidized => H+ + Dehydroascorbate + 2 Cytochromes-C-Reduced (rxn23225; gapfilling)
5-Dehydro-4-deoxy-D-glucuronate <=> 5-keto-4-deoxyuronate (rxn23226; gapfilling)
H2O + L-Glutamate + 2 Oxidized-ferredoxins => NH3 + 2-Oxoglutarate + 2 H+ + 2 Reduced-ferredoxins (rxn23227; gapfilling)
H2O + Lupanine + 2 Cytochromes-C-Oxidized <=> 2 H+ + 17-Hydroxylupanine + 2 Cytochromes-C-Reduced (rxn23228; gapfilling)
S-Adenosyl-L-methionine + N-methyl-terminal-XPK <=> S-Adenosyl-homocysteine + H+ + NN-dimethyl-terminal-XPK (rxn23230; gapfilling)
NADPH + O2 + H+ + (CH3)2NH => H2O + NADP + Formaldehyde + Methanamine (rxn23235; gapfilling)
H2O + N5-Methyl-L-glutamine => NH3 + N-Methyl-L-glutamate (rxn23236; gapfilling)
H2O + CO <=> CO2 + H+ + H2 (rxn23238; gapfilling)
tetrahydrosarcinapterin + Methylated-corrinoid-Fe-S-Proteins <=> 5-Methyl-H4SPT + Corrinoid-Fe-S-proteins (rxn23239; gapfilling)
2-Oxoglutarate + H+ + Aminated-Amine-Donors <=> L-Glutamate + Deaminated-Amine-Donors (rxn23242; gapfilling)
6 NADPH + Acetyl-CoA + 12 H+ + 6 D-methylmalonyl-CoA <=> H2O + 6 NADP + 7 CoA + 6 CO2 + 8,8a-Deoxyoleandolide (rxn23244; gapfilling)
UDP-glucose + Romicil <=> UDP + H+ + glucosyl-oleandomycin (rxn23249; gapfilling)
H2O + glucosyl-oleandomycin => beta-D-Glucose + Romicil (rxn23250; gapfilling)
dTDP-4-oxo-2,6-dideoxy-alpha-D-glucose <=> dTDP-4-dehydro-2,6-dideoxy-beta-L-galactose (rxn23253; gapfilling)
NADP + dTDP-L-olivose <=> NADPH + H+ + dTDP-4-dehydro-2,6-dideoxy-beta-L-galactose (rxn23254; gapfilling)
S-Adenosyl-L-methionine + dTDP-4-oxo-2,6-dideoxy-alpha-D-glucose => S-Adenosyl-homocysteine + H+ + dTDP-(2R,4S,6S)-4,6-dihydroxy-2,4-dimethyloxan-3-one (rxn23256; gapfilling)
dTDP-(2R,4R,6S)-4,6-dihydroxy-2,4-dimethyloxan-3-one <=> dTDP-(2S,4R,6S)-4,6-dihydroxy-2,4-dimethyloxan-3-one (rxn23265; gapfilling)
dTDP 1-ester with (6R)-5,6-dihydro-4-hydroxy-6-methyl-5-oxo-2H-pyran <=> dTDP-3,4-dioxo-2,6-dideoxy-D-glucose (rxn23266; gapfilling)
Glutaryl-CoA + Acceptor <=> Glutaconyl-1-CoA + Donor-H2 (rxn23274; gapfilling)
CTP + 1,2-Diacyl-sn-glycerol <=> H+ + CDP + L-PHOSPHATIDATE (rxn23276; gapfilling)
H+ + 3-oxo-dihomo gamma linolenoyl-[acp] + NADH-P-OR-NOP <=> 3-hydroxy-dihomo gamma linolenoyl [acp] + NAD-P-OR-NOP (rxn23280; gapfilling)
3-hydroxy-dihomo gamma linolenoyl [acp] <=> H2O + dihomo gamma linolenoyl-2-enoyl [acp] (rxn23281; gapfilling)
NADH + H+ + dihomo gamma linolenoyl-2-enoyl [acp] <=> NAD + a dihomo gamma linolenoyl [acp] (rxn23282; gapfilling)
H2O + a dihomo gamma linolenoyl [acp] <=> H+ + 8,11,14-Icosatrienoate + ACP (rxn23283; gapfilling)
gamma-Linolenoyl-CoA + ACP <=> CoA + a gamma linolenoyl [acp] (rxn23284; gapfilling)
ATP + CoA + Eicosapentaenoic acid => PPi + AMP + eicosapentaenoyl CoA (rxn23286; gapfilling)
H+ + N,N-dihydroxyhexahomomethioniate => H2O + CO2 + 9-Methylthiononanaldoxime (rxn23294; gapfilling)
ACP + alpha-Linolenoyl-CoA <=> CoA + a linolenoyl [acp] (rxn23295; gapfilling)
Malonyl-acyl-carrierprotein- + a linolenoyl [acp] <=> CO2 + ACP + 3-oxo-eicosatrienoyl [acp] (rxn23296; gapfilling)
H+ + 3-oxo-eicosatrienoyl [acp] + NADH-P-OR-NOP <=> 3-hydroxy-eicosatrienoyl [acp] + NAD-P-OR-NOP (rxn23297; gapfilling)
NADH + H+ + eicosatrienoyl-2-enoyl [acp] <=> NAD + EICOSATRIENOYL-ACP (rxn23300; gapfilling)
H2O + EICOSATRIENOYL-ACP <=> H+ + ACP + ETA (rxn23301; gapfilling)
3-hydroxy-eicosatrienoyl [acp] <=> H2O + eicosatrienoyl-2-enoyl [acp] (rxn23304; gapfilling)
ACP + eicosapentaenoyl CoA <=> CoA + EICOSAPENTAENOYL-ACP (rxn23308; gapfilling)
Malonyl-acyl-carrierprotein- + EICOSAPENTAENOYL-ACP <=> CO2 + ACP + 3-OXO-EICOSAPENTAENOYL-ACP (rxn23309; gapfilling)
NADPH + H+ + 3-OXO-EICOSAPENTAENOYL-ACP <=> NADP + 3-HYDROXY-DOCOSAPENTAENOYL-ACP (rxn23310; gapfilling)
3-HYDROXY-DOCOSAPENTAENOYL-ACP <=> H2O + DOCOSAPENTAENOYL-2-ENOYL-ACP (rxn23311; gapfilling)
NADH + H+ + DOCOSAPENTAENOYL-2-ENOYL-ACP <=> NAD + DOCOSAPENTAENOYL-ACP (rxn23314; gapfilling)
H2O + DOCOSAPENTAENOYL-ACP <=> ACP + Docosapentaenoic acid (rxn23315; gapfilling)
H2O + Lipoyl-Protein-N6-lipoyllysine <=> (R)-Lipoic acid + Lipoyl-Protein (rxn23330; gapfilling)
Lipoyl-Protein + PROTEIN-LIPOYLLYSINE <=> Gcv-H + Lipoyl-Protein-N6-lipoyllysine (rxn23331; gapfilling)
H2O + Oligosaccharide-With-4-deoxy-D-gluc <=> 5-Dehydro-4-deoxy-D-glucuronate (rxn23333; gapfilling)
Lipoyl-Protein + Octanoylated-Gcv-H <=> Gcv-H + Octanoylated-domains (rxn23335; gapfilling)
Octanoyl-ACP + Gcv-H <=> H+ + ACP + Octanoylated-Gcv-H (rxn23336; gapfilling)
H+ + 5-keto-4-deoxyuronate + NADH-P-OR-NOP <=> 2-keto-3-deoxygluconate + NAD-P-OR-NOP (rxn23338; gapfilling)
H2O + 2 ATP + Citrate + N6-Acetyl-N6-hydroxylysine => 2 ADP + 2 Phosphate + 2 H+ + N1-citryl-N6-acetyl-N6-hydroxy-L-lysine (rxn23346; gapfilling)
NADPH + H+ + Niacin <=> NADP + 3,6-Dihydronicotinic acid (rxn23348; gapfilling)
2 H+ + 3,6-Dihydronicotinic acid <=> CO2 + 1,2-dihydropyrimidine (rxn23349; gapfilling)
1-Methylpyrrolinium + 1,2-dihydropyrimidine <=> 3,6-dihydroxynicotine (rxn23350; gapfilling)
NADP + 3,6-dihydroxynicotine <=> NADPH + 3 H+ + Nicotine (rxn23351; gapfilling)
O2 + L-Dopa => H2O + Dopaquinone (rxn23352; gapfilling)
2 2,3,6-Trihydroxypyridine => 5 H+ + Blue pigment (rxn23356; gapfilling)
H2O + 2,3,6-Trihydroxypyridine => H+ + 2-Oxoglutaramate (rxn23360; gapfilling)
H2O + 2-Oxoglutaramate => NH3 + 2-Oxoglutarate (rxn23361; gapfilling)
L-Lysine + L-Arginine <=> Ornithine + Homoarginine (rxn23362; gapfilling)
Nicotine + Acceptor <=> N-methylmyosmine + Donor-H2 (rxn23364; gapfilling)
ATP + L-Lysine + (2R,3R)-3-methylornithine => ADP + Phosphate + H+ + (2R,3R)-3-methylornithinyl-N6-lysine (rxn23366; gapfilling)
NADH + O2 + 3 H+ + 6-Hydroxy-3-succinoylpyridine => H2O + NAD + 4-Oxobutanoate + 2,5-Dihydroxypyridine (rxn23367; gapfilling)
H2O + 3-Succinoylpyridine + Acceptor <=> 6-Hydroxy-3-succinoylpyridine + Donor-H2 (rxn23368; gapfilling)
ATP + L-Lysine + D-Ornithine => ADP + Phosphate + H+ + D-ornithyl-Nepsilon-L-lysine (rxn23369; gapfilling)
Acceptor + (2R,3R)-3-methylornithinyl-N6-lysine <=> NH3 + (2R,3R)-3-methylglutamyl-5-semialdehyde-N6-lysine + Donor-H2 (rxn23370; gapfilling)
H2O + NADP + 4-Oxo-1-(3-pyridyl)-1-butanone <=> NADPH + 2 H+ + 3-Succinoylpyridine (rxn23374; gapfilling)
S-(5-Hydroxy-2-furoyl)-CoA => 5-oxo-2-furoyl-CoA (rxn23380; gapfilling)
H2O + 2 H+ + 5-oxo-2-furoyl-CoA <=> 2-Hydroxyglutaryl-CoA (rxn23381; gapfilling)
2-Hydroxyglutaryl-CoA => 2 H+ + 2-oxoglutaryl-CoA (rxn23382; gapfilling)
CTP + H+ + D-Xylulose5-phosphate <=> PPi + CDP-D-xylulose (rxn23390; gapfilling)
H+ + CDP-D-xylulose + NADH-P-OR-NOP <=> CDP-D-arabinitol + NAD-P-OR-NOP (rxn23391; gapfilling)
Glycerol-3-phosphate + ACYL-COA <=> CoA + 2-Acyl-sn-glycerol-3-phosphates (rxn23394; gapfilling)
Theophylline => 1,3-dimethylurate (rxn23395; gapfilling)
3-Methylxanthine => 3-methylurate (rxn23396; gapfilling)
1-Methylxanthine => 1-Methyluric acid (rxn23397; gapfilling)
D-glucose-6-phosphate => Phosphate + 2-Deoxyinosose (rxn23398; gapfilling)
NADPH + O2 + H+ + 1,8-Cineol <=> H2O + NADP + 2-exo-hydroxy-1,8-cineole (rxn23407; gapfilling)
H2O + 2-amino-5-carboxymuconate-6-semialdehyde <=> NH3 + 2-hydroxy-5-carboxymuconate-6-semialdehyde (rxn23409; gapfilling)
NADPH + O2 + H+ + 1,8-Cineol <=> H2O + NADP + 2-endo-hydroxy-1,8-cineole (rxn23410; gapfilling)
H2O + (2R)-4-hydroxy-3-oxo-3,4-dihydro-2H-1,4-benzoxazin-2-yl beta-D-glucopyranoside => beta-D-Glucose + DIBOA (rxn23411; gapfilling)
ATP + (6S)-6-beta-Hydroxy-1,4,5,6-tetrahydronicotinamide-adenine dinucleotide 2'-phosphate => NADPH + ADP + Phosphate + H+ (rxn23413; gapfilling)
ADP + (6S)-6-beta-Hydroxy-1,4,5,6-tetrahydronicotinamide-adenine dinucleotide 2'-phosphate => NADPH + Phosphate + AMP + H+ (rxn23414; gapfilling)
2-amino-5-carboxymuconate-6-semialdehyde => H2O + H+ + 2,5-pyridinedicarboxylate (rxn23416; gapfilling)
O2 + 1,2-benzenediol, 3-propyl- => H+ + (2Z,4Z)-2-hydroxy-6-oxonona-2,4-dienoic acid (rxn23426; gapfilling)
O2 + 3-Isopropylcatechol => H+ + 2-Hydroxy-6-oxo-7-methylocta-2,4-dienoate (rxn23427; gapfilling)
H2O + (2Z,4Z)-2-hydroxy-6-oxonona-2,4-dienoic acid => H+ + Butyrate + 2-keto-4-pentenoate (rxn23428; gapfilling)
2 1,2-Benzoquinone monoimine + Acceptor <=> Isophenoxazine + Donor-H2 (rxn23429; gapfilling)
H2O + O2 + S <=> H+ + Sulfite (rxn23430; gapfilling)
H+ + 2 Farnesyldiphosphate + NADH-P-OR-NOP <=> 2 PPi + Supraene + NAD-P-OR-NOP (rxn23431; gapfilling)
Paromamine + UDP-GLUCOSE <=> UDP + H+ + 6-O-Glc-paromamine (rxn23433; gapfilling)
Carbamoylphosphate + Tobramycin <=> Phosphate + Nebramycin factor 5' (rxn23437; gapfilling)
NADH + O2 + H+ + 2,2',3-Trihydroxybiphenyl => H2O + NAD + 2,2',3,3'-tetrahydroxybiphenyl (rxn23438; gapfilling)
O2 + 2,2',3,3'-tetrahydroxybiphenyl => H+ + 2-hydroxy-6-oxo-6-(2,3-dihydroxyphenyl)-hexa-2,4-dienoate (rxn23439; gapfilling)
H2O + 2-hydroxy-6-oxo-6-(2,3-dihydroxyphenyl)-hexa-2,4-dienoate => H+ + 2,3-Dihydroxybenzoate + 2-keto-4-pentenoate (rxn23440; gapfilling)
NADH + O2 + 2 H+ + 2,3-Dihydroxybenzoate => H2O + NAD + CO2 + Pyrogallol (rxn23441; gapfilling)
O2 + Pyrogallol => 2 H+ + 2-Hydroxymuconate (rxn23442; gapfilling)
NAD + 4-(Phosphonooxy)-L-threonine => NADH + CO2 + 3-Amino-2-oxopropyl phosphate (rxn23444; gapfilling)
O2 + L-Gulonolactone => H2O2 + L-Ascorbate + H+ (rxn23445; gapfilling)
H2O + N-Acetyl-4-O-acetylneuraminate => Acetate + H+ + Neu5Ac (rxn23446; gapfilling)
H2O + N-Acetyl-9-O-acetylneuraminate => Acetate + H+ + Neu5Ac (rxn23447; gapfilling)
L-Galactono-1,4-lactone + 4 Cytochromes-C-Oxidized => 4 H+ + Dehydroascorbate + 4 Cytochromes-C-Reduced (rxn23448; gapfilling)
2 O2 + 2 2-Oxoglutarate + Protein N6,N6-dimethyl-L-lysine <=> 2 CO2 + 2 Succinate + 2 Formaldehyde + Protein-L-lysine (rxn23450; gapfilling)
3 NADPH + 3 O2 + 2 H+ + ent-Kaurene => 4 H2O + 3 NADP + Kaurenic acid (rxn23455; gapfilling)
2 ATP + Ins(1,4,5)P3 => 2 ADP + 2 H+ + Inositol 1,3,4,5,6-pentakisphosphate (rxn23463; gapfilling)
H2O + N-(Aminomethyl)urea <=> NH3 + N-(Hydroxymethyl)urea (rxn23465; gapfilling)
H+ + PRPP + Paromamine => PPi + 5''-phosphoribosylparomamine (rxn23466; gapfilling)
H2O + 5''-phosphoribosylparomamine <=> Phosphate + Ribosylparomamine (rxn23467; gapfilling)
UDP-N-acetylglucosamine + Ribosylparomamine <=> UDP + H+ + 2'''-acetyl-6'''-hydroxyparomomycin (rxn23468; gapfilling)
H2O + 2'''-acetyl-6'''-hydroxyparomomycin <=> Acetate + H+ + 6'''-hydroxyparomomycin (rxn23470; gapfilling)
O2 + H+ + 6'''-hydroxyparomomycin => H2O2 + 6'''-oxoparomomycin (rxn23471; gapfilling)
2-Oxoglutarate + Neomycin F <=> L-Glutamate + 6'''-oxoparomomycin (rxn23472; gapfilling)
ATP + L-Glutamate + BtrI-Acyl-Carrier-Proteins <=> ADP + Phosphate + L-Glutamyl-BtrI-Acyl-Carrier-Prtoeins (rxn23473; gapfilling)
L-Glutamyl-BtrI-Acyl-Carrier-Prtoeins <=> CO2 + GABA-ACP (rxn23474; gapfilling)
ATP + L-Glutamate + GABA-ACP <=> ADP + Phosphate + 4-gamma-glutamylamino-butanoyl-BtrI (rxn23475; gapfilling)
O2 + FMNH2 + 4-gamma-glutamylamino-butanoyl-BtrI <=> H2O + FMN + 2-H-4-G-glutamylamino-butanoyl-BtrI (rxn23476; gapfilling)
Vistamycin + 2-H-4-G-glutamylamino-butanoyl-BtrI <=> H+ + gamma-L-Glutamyl-butirosin B + BtrI-Acyl-Carrier-Proteins (rxn23477; gapfilling)
NADPH + O2 + H+ + Provitamin D3 => H2O + NADP + 3beta-hydroxycholest-5-en-7-one (rxn23478; gapfilling)
S-Adenosyl-L-methionine + NN-dimethyl-terminal-XPK <=> S-Adenosyl-homocysteine + H+ + NNN-trimethyl-terminal-XPK (rxn23480; gapfilling)
S-Adenosyl-L-methionine + N-methyl-terminal-PPK <=> S-Adenosyl-homocysteine + H+ + NN-dimethyl-terminal-PPK (rxn23484; gapfilling)
(R)-citramalyl-CoA <=> Pyruvate + Acetyl-CoA (rxn23485; gapfilling)
UDP-xylose + Paromamine <=> UDP + H+ + Gentamicin A2 (rxn23486; gapfilling)
O2 + S-Adenosyl-L-methionine + L-Glutamate + Gentamicin A2 => S-Adenosyl-homocysteine + 2-Oxoglutarate + H2O2 + H+ + Gentamicin A (rxn23487; gapfilling)
S-Adenosyl-L-methionine + Gentamicin A => S-Adenosyl-homocysteine + H+ + Gentamicin X2 (rxn23488; gapfilling)
S-Adenosyl-L-methionine + Gentamicin X2 => S-Adenosyl-homocysteine + H+ + G418 (rxn23489; gapfilling)
O2 + L-Glutamate + H+ + Gentamicin X2 => 2-Oxoglutarate + H2O2 + JI-20A (rxn23490; gapfilling)
JI-20A + 2 Donor-H2 <=> 2 H2O + Gentamicin C1a + 2 Acceptor (rxn23491; gapfilling)
O2 + L-Glutamate + H+ + G418 => 2-Oxoglutarate + H2O2 + JI-20B (rxn23492; gapfilling)
JI-20B + 2 Donor-H2 <=> 2 H2O + Gentamicin C2 + 2 Acceptor (rxn23493; gapfilling)
S-Adenosyl-L-methionine + Gentamicin C2 <=> S-Adenosyl-homocysteine + H+ + Gentamicin C1 (rxn23494; gapfilling)
Gentamicin C2 <=> gentamicin C2a (rxn23495; gapfilling)
H2O2 + H+ + Arachidic acid => 2 H2O + CO2 + 1-nonadecene (rxn23496; gapfilling)
H2O2 + H+ + Long-Chain-Fatty-Acids <=> 2 H2O + CO2 + Terminal-Olefins (rxn23497; gapfilling)
H2O2 + H+ + ocdca => 2 H2O + CO2 + 1-heptadecene (rxn23498; gapfilling)
H2O2 + H+ + Palmitate => 2 H2O + CO2 + 1-pentadecene (rxn23499; gapfilling)
H2O2 + H+ + Oleate => 2 H2O + CO2 + 1,8-heptadecadiene (rxn23500; gapfilling)
H2O2 + H+ + Linoleate => 2 H2O + CO2 + 1,8,11-heptadecatriene (rxn23501; gapfilling)
H2O2 + H+ + Linolenate => 2 H2O + CO2 + 1,8,11,14-heptadecatetraene (rxn23502; gapfilling)
H2O + 3-KETOACYL-COA <=> CoA + H+ + 3-Oxo acid (rxn23505; gapfilling)
H+ + 3-Oxo acid <=> CO2 + Methylketones (rxn23506; gapfilling)
H2O + hentriaconta-3,6,9,12,19,22,25,28-octaene-16-one-15-oyl-CoA => CoA + H+ + hentriaconta-3,6,9,12,19,22,25,28-octaene-16-one-15-oate (rxn23507; gapfilling)
H+ + hentriaconta-3,6,9,12,19,22,25,28-octaene-16-one-15-oate => CO2 + hentriaconta-3,6,9,12,19,22,25,28-octaene-16-one (rxn23508; gapfilling)
Acetyl-CoA + UDP-4-amino-4,6-dideoxy-alpha-D-N-acetyl-D-glucosamine => CoA + H+ + UDP-2,4-diacetamido-2,4,6-trideoxy-alpha-D-glucopyranose (rxn23511; gapfilling)
4 H+ + Malonyl-CoA + Palmitoyl-ACP <=> CoA + 2 CO2 + ACP + 1-heptadecene (rxn23512; gapfilling)
Malonyl-CoA + Long-Chain-Acyl-ACPs <=> CoA + 2 CO2 + ACP + Terminal-Olefins (rxn23514; gapfilling)
4 H+ + Malonyl-CoA + Stearoyl-[acyl-carrier protein] => CoA + 2 CO2 + ACP + 1-nonadecene (rxn23515; gapfilling)
2 NADPH + O2 + H+ + Long-Chain-Aldehydes <=> H2O + 2 NADP + Formate + Alkanes (rxn23516; gapfilling)
di-trans,poly-cis-Undecaprenyl phosphate + UDP-2,4-diacetamido-2,4,6-trideoxy-alpha-D-glucopyranose <=> UMP + N,N'-diacetylbacillosaminyl-alpha1-diphospho-di-trans,octa-cis-undecaprenol (rxn23517; gapfilling)
NAD + CoA + Long-Chain-Aldehydes <=> NADH + H+ + Fatty-Acyl-CoA (rxn23520; gapfilling)
UDP-N-acetyl-D-galactosamine + N,N'-diacetylbacillosaminyl-alpha1-diphospho-di-trans,octa-cis-undecaprenol <=> UDP + H+ + N-acetylgalactosaminyl-alpha1,3-N,N'-diacetylbacillosaminyl-alpha1-diphospho-di-trans,octa-cis-undecaprenol (rxn23524; gapfilling)
UDP-N-acetyl-D-galactosamine + N-acetylgalactosaminyl-alpha1,3-N,N'-diacetylbacillosaminyl-alpha1-diphospho-di-trans,octa-cis-undecaprenol <=> UDP + H+ + (N-acetylgalactosaminyl)2-N,N'-diacetylbacillosaminyl-diphospho-di-trans,octa-cis-undecaprenol (rxn23525; gapfilling)
H2O + Long-Chain-Aldehydes <=> Formate + H+ + Alkanes (rxn23528; gapfilling)
NADP + D-3-HYDROXYACYL-COA <=> NADPH + H+ + 3-KETOACYL-COA (rxn23529; gapfilling)
Long-Chain-Aldehydes <=> CO + Alkanes (rxn23538; gapfilling)
S-Adenosyl-L-methionine + C30 botryococcene => S-Adenosyl-homocysteine + H+ + showacene (rxn23540; gapfilling)
S-Adenosyl-L-methionine + showacene => S-Adenosyl-homocysteine + H+ + dimethylbotryococcene (rxn23541; gapfilling)
S-Adenosyl-L-methionine + Supraene => S-Adenosyl-homocysteine + H+ + monomethylsqualene (rxn23542; gapfilling)
S-Adenosyl-L-methionine + monomethylsqualene => S-Adenosyl-homocysteine + H+ + dimethylsqualene (rxn23543; gapfilling)
H2O + Heptanal => Formate + H+ + Hexane (rxn23544; gapfilling)
NADPH + O2 + H+ + (15Z)-tetracos-15-enal => H2O + NADP + CO2 + (9Z)-tricos-9-ene (rxn23546; gapfilling)
NAD + CoA + (15Z)-tetracos-15-enal <=> NADH + H+ + Nervonoyl-CoA (rxn23548; gapfilling)
NADH + H+ + Long-Chain-Aldehydes <=> NAD + Long-chain-alcohols (rxn23550; gapfilling)
H+ + Malonyl-CoA + strcoa => CoA + CO2 + 3-oxo-arachidoyl-CoA (rxn23551; gapfilling)
H+ + Malonyl-CoA + Icosanoyl-CoA => CoA + CO2 + 3-oxo-behenoyl-CoA (rxn23554; gapfilling)
H+ + Malonyl-CoA + Lignoceroyl-CoA => CoA + CO2 + 3-oxo-cerotoyl-CoA (rxn23557; gapfilling)
H+ + Malonyl-CoA + Behenoyl-CoA => CoA + CO2 + 3-oxo-lignoceroyl-CoA (rxn23559; gapfilling)
S-Adenosyl-L-methionine + dimethylbotryococcene => S-Adenosyl-homocysteine + H+ + C33 botryococcene (rxn23571; gapfilling)
S-Adenosyl-L-methionine + C33 botryococcene => S-Adenosyl-homocysteine + H+ + C34-Botryococcenes (rxn23572; gapfilling)
UDP-galactose + N,N'-diacetylbacillosaminyl-alpha1-diphospho-di-trans,octa-cis-undecaprenol <=> UDP + H+ + galactosaminyl-alpha1,3-N,N'-diacetylbacillosaminyl-alpha1-diphospho-di-trans,octa-cis-undecaprenol (rxn23573; gapfilling)
UDP-glucose + N,N'-diacetylbacillosaminyl-alpha1-diphospho-di-trans,octa-cis-undecaprenol <=> UDP + H+ + glucosaminyl-alpha1,3-N,N'-diacetylbacillosaminyl-alpha1-diphospho-di-trans,octa-cis-undecaprenol (rxn23575; gapfilling)
2-hydroxy-6-oxo-6-phenyl-2,4-hexadienoate <=> 2,6-Dioxo-6-phenylhexa-3-enoate (rxn23578; gapfilling)
H+ + Malonyl-CoA + cis-octadec-9-enoyl-coa => CoA + CO2 + 3-oxo-(11Z)-eicos-11-enoyl-CoA (rxn23579; gapfilling)
S-Adenosyl-L-methionine + tRNA-pseudouridine-54 <=> S-Adenosyl-homocysteine + H+ + tRNA-N1-methylpseudouridine-54 (rxn23585; gapfilling)
Glyoxalate + GABA <=> Glycine + 4-Oxobutanoate (rxn23587; gapfilling)
NH3 + Glyoxalate => H2O + Iminoglycine (rxn23589; gapfilling)
H2O + CPD-1108 <=> H+ + Inositol 1,4-bisphosphate + 1,2-Diacyl-sn-glycerol (rxn23591; gapfilling)
ATP + H+ + L-PHOSPHATIDATE <=> ADP + DIACYLGLYCEROL-PYROPHOSPHATE (rxn23596; gapfilling)
O2 + H+ + violaceinate => H2O + CO2 + 2-indolinone, 3-(2-(5-hydroxyindol-3-yl)-5-oxo-2-pyrrolin-4-ylidene)- (rxn23604; gapfilling)
hn + Retinochromes <=> Metaretinochromes (rxn23609; gapfilling)
All-trans-retinal-RALBPs + Metaretinochromes <=> 11C-Retinal-RALBPs + Retinochromes (rxn23610; gapfilling)
11C-Retinal-RALBPs + Metarhodopsins-II <=> All-trans-retinal-RALBPs + Rhodopsins (rxn23611; gapfilling)
hn + Metarhodopsins-II <=> Rhodopsins (rxn23612; gapfilling)
(3R)-11-cis-3-hydroxyretinal + Retinoid-binding-proteins <=> H2O + 3R-11-cis-3-hydroxyretinal-RBPs (rxn23614; gapfilling)
(3R)-all-trans-3-hydroxyretinal + Retinoid-binding-proteins <=> H2O + 3R-All-trans-3-hydroxyretinal-RBPs (rxn23615; gapfilling)
3S-all-trans-3-hydroxyretinol-RBPs <=> 3S-11-cis-3-hydroxyretinol-RBPs (rxn23617; gapfilling)
11-cis-3-hydroxyretinal-RBPs + Aporhodopsins <=> Retinoid-binding-proteins + Rhodopsins (rxn23618; gapfilling)
NADP + 3S-11-cis-3-hydroxyretinol-RBPs <=> NADPH + H+ + 3S-11-cis-3-hydroxyretinal-RBPs (rxn23619; gapfilling)
hn + Rhodopsin-Rh1 <=> Metarhodopsin-Rh1 (rxn23620; gapfilling)
2 NADH + 2 O2 + 2 H+ + beta-Carotene => 2 H2O + 2 NAD + Retinal + 11-cis-Retinal (rxn23621; gapfilling)
Metarhodopsins-II + Retinoid-binding-proteins <=> All-trans-3-hydroxyretinal-RBPs + Apo-Rhodopsin-Rh1 (rxn23622; gapfilling)
NADP + 11-cis-3-hydroxyretinol-RBPs <=> NADPH + H+ + 11-cis-3-hydroxyretinal-RBPs (rxn23626; gapfilling)
H2O + 2-oxo-3-(5-oxofuran-2-ylidene)propanoate => H+ + Maleylpyruvate (rxn23628; gapfilling)
H2O + Maleylpyruvate => Pyruvate + H+ + Fumarate (rxn23629; gapfilling)
Farnesyldiphosphate <=> PPi + (+)-iso-italicene (rxn23630; gapfilling)
5 NADPH + Acetyl-CoA + 3 H+ + 9 Malonyl-CoA + Polyketide-ACP-Proteins <=> 3 H2O + 5 NADP + 10 CoA + 9 CO2 + CPD-14356 (rxn23632; gapfilling)
O2 + CPD-14356 <=> H2O + CPD-14357 (rxn23635; gapfilling)
2 NADPH + O2 + 3 H+ + (4S)-2-acetyl-3,4,8,10,11,12-hexahydroxy-1,4-dihydrotetracen-1-one => H2O + 2 NADP + 4-demethylpremithracinone (rxn23638; gapfilling)
Acetoacetate + CPD-14357 <=> CO2 + 1-[4,5,7,10-tetrahydroxy-3-(3-oxobutanoyl)anthracen-2-yl]pentane-1,2,4-trione + Polyketide-ACP-Proteins (rxn23640; gapfilling)
H2O + p-Hydroxybenzaldehyde + NAD-P-OR-NOP <=> 2 H+ + 4-Hydroxybenzoate + NADH-P-OR-NOP (rxn23643; gapfilling)
H2O + Farnesyldiphosphate => PPi + 1-naphthalenol, decahydro-1,4a-dimethyl-7-(1-methylethenyl)-, (1S,4aS,7R,8aS)- (rxn23646; gapfilling)
2 NADP + L-Tyrosine + 2 I- <=> 2 NADPH + L-Diiodotyrosine (rxn23647; gapfilling)
2 S-Adenosyl-L-methionine + Sarcosine <=> 2 S-Adenosyl-homocysteine + 2 H+ + BET (rxn23649; gapfilling)
Farnesyldiphosphate => PPi + (+)-selina-4,11-diene (rxn23653; gapfilling)
delphinidin 3-O-(6''-O-malonyl)-beta-glucoside + 2 UDP-GLUCOSE <=> 2 UDP + 2 H+ + Ternatin C5 (rxn23654; gapfilling)
Dehydrospermidine + Protein-L-lysine <=> 1,3-Propanediamine + N-4-aminobutylidene-enzyme-lysine (rxn23657; gapfilling)
EIF5A-LYSINE + N-4-aminobutylidene-enzyme-lysine <=> N-4-aminobutylidene-eIF5A-lysine + Protein-L-lysine (rxn23658; gapfilling)
NADH + H+ + N-4-aminobutylidene-eIF5A-lysine <=> NAD + CPD-9973 (rxn23659; gapfilling)
O2 + beta-Carotene + Donor-H2 <=> H2O + Acceptor + beta-carotene 15,15' epoxide (rxn23661; gapfilling)
H2O + beta-carotene 15,15' epoxide <=> 15,15'-dihydroxy-beta-carotene (rxn23662; gapfilling)
Acceptor + 15,15'-dihydroxy-beta-carotene <=> 2 Retinal + Donor-H2 (rxn23663; gapfilling)
Glycerol-3-phosphate + Fatty-Acyl-CoA <=> CoA + ACYL-SN-GLYCEROL-3P (rxn23669; gapfilling)
L-Serine + L-1-PHOSPHATIDYL-ETHANOLAMINE <=> Aminoethanol + L-1-PHOSPHATIDYL-SERINE (rxn23676; gapfilling)
L-Serine + 1-Hexadecanoyl-2-(9Z-octadecenoyl)-sn-glycero-3-phosphoethanolamine <=> Aminoethanol + 1-Hexadecanoyl-2-(9Z-octadecenoyl)-sn-glycero-3-phosphoserine (rxn23677; gapfilling)
L-Serine + 1-16:0-2-18:2-phosphatidylethanolamine <=> Aminoethanol + 1-16:0-2-18:2-phosphatidylserine (rxn23678; gapfilling)
L-Serine + 1-16:0-2-18:3-phosphatidylethanolamine <=> Aminoethanol + 1-16:0-2-18:3-phosphatidylserine (rxn23679; gapfilling)
L-Serine + 1-(9Z-hexadecenoyl)-2-(9Z,12Z,15Z-octadecatrienoyl)-sn-glycero-3-phosphoethanolamine <=> Aminoethanol + 1-(9Z-hexadecenoyl)-2-(9Z,12Z,15Z-octadecatrienoyl)-sn-glycero-3-phosphoserine (rxn23680; gapfilling)
L-Serine + 1-18:0-2-18:1-phosphatidylethanolamine <=> Aminoethanol + 1-18:0-2-18:1-phosphatidylserine (rxn23681; gapfilling)
L-Serine + 1-18:0-2-18:2-phosphatidylethanolamine <=> Aminoethanol + 1-18:0-2-18:2-phosphatidylserine (rxn23682; gapfilling)
L-Serine + 1-18:0-2-18:3-phosphatidylethanolamine <=> Aminoethanol + 1-18:0-2-18:3-phosphatidylserine (rxn23683; gapfilling)
L-Serine + 1-(9Z-octadecenoyl)-2-(9Z,12Z-octadecadienoyl)-sn-glycero-3-phosphoethanolamine <=> Aminoethanol + 1-(9Z-octadecenoyl)-2-(9Z,12Z-octadecadienoyl)-sn-glycero-3-phosphoserine (rxn23684; gapfilling)
L-Serine + 1,2-(9Z,12Z,15Z-octadecatrienoyl)-sn-glycero-3-phosphoethanolamine <=> Aminoethanol + 1,2-(9Z,12Z,15Z-octadecatrienoyl)-sn-glycero-3-phosphoserine (rxn23685; gapfilling)
L-Serine + 1-20:0-2-18:2-phosphatidylethanolamine <=> Aminoethanol + 1-20:0-2-18:2-phosphatidylserine (rxn23686; gapfilling)
L-Serine + 1-(11Z-eicosenoyl)-2-(9Z,12Z-octadecadienoyl)-sn-glycero-3-phosphoethanolamine <=> Aminoethanol + 1-(11Z-eicosenoyl)-2-(9Z,12Z-octadecadienoyl)-sn-glycero-3-phosphoserine (rxn23687; gapfilling)
L-Serine + 1-20:0-2-18:3-phosphatidylethanolamine <=> Aminoethanol + 1-20:0-2-18:3-phosphatidylserine (rxn23688; gapfilling)
L-Serine + 1-(11Z-eicosenoyl)-2-(9Z,12Z,15Z-octadecatrienoyl)-sn-glycero-3-phosphoethanolamine <=> Aminoethanol + 1-(11Z-eicosenoyl)-2-(9Z,12Z,15Z-octadecadienoyl)-sn-glycero-3-phosphoserine (rxn23689; gapfilling)
L-Serine + 1-(11Z,14Z-eicosadienoyl)-2-(9Z,12Z-octadecadienoyl)-sn-glycero-3-phosphoethanolamine <=> Aminoethanol + 1-(11Z,14Z-eicosadienoyl)-2-(9Z,12Z-octadecatrienoyl)-sn-glycero-3-phosphoserine (rxn23690; gapfilling)
L-Serine + 1-(11Z,14Z-eicosadienoyl)-2-(9Z,12Z,15Z-octadecatrienoyl)-sn-glycero-3-phosphoethanolamine <=> Aminoethanol + 1-(11Z,14Z-eicosadienoyl)-2-(9Z,12Z,15Z-octadecadienoyl)-sn-glycero-3-phosphoserine (rxn23691; gapfilling)
L-Serine + 1-(11Z,14Z,17Z-eicosatrienoyl)-2-(9Z,12Z,15Z-octadecatrienoyl)-sn-glycero-3-phosphoethanolamine <=> Aminoethanol + 1-(11Z,14Z,17Z-eicosatrienoyl)-2-(9Z,12Z,15Z-octadecadienoyl)-sn-glycero-3-phosphoserine (rxn23692; gapfilling)
L-Serine + 1-22:0-2-18:3-phosphatidylethanolamine <=> Aminoethanol + 1-22:0-2-18:3-phosphatidylserine (rxn23694; gapfilling)
L-Serine + 1-24:0-2-18:2-phosphatidylethanolamine <=> Aminoethanol + 1-24:0-2-18:2-phosphatidylserine (rxn23695; gapfilling)
L-Serine + 1-24:0-2-18:3-phosphatidylethanolamine <=> Aminoethanol + 1-24:0-2-18:3-phosphatidylserine (rxn23696; gapfilling)
L-Serine + 1-(15Z-tetracosenoyl)-2-(9Z,12Z-octadecadienoyl)-sn-glycero-3-phosphoethanolamine <=> Aminoethanol + 1-(15Z-tetracosenoyl)-2-(9Z,12Z-octadecadienoyl)-sn-glycero-3-phosphoserine (rxn23697; gapfilling)
L-Serine + 1-(15Z-tetracosenoyl)-2-(9Z,12Z,15Z-octadecatrienoyl)-sn-glycero-3-phosphoethanolamine <=> Aminoethanol + 1-(15Z-tetracosenoyl)-2-(9Z,12Z,15Z-octadecadienoyl)-sn-glycero-3-phosphoserine (rxn23698; gapfilling)
(Z)-3-indoleacetaldoxime => H2O + 3-Indoleacetonitrile (rxn23702; gapfilling)
Acetate + indol <=> 2 H+ + Indoleacetate (rxn23703; gapfilling)
2 NADPH + O2 + L-Cysteine + 3-Indoleacetaldoxime => 2 H2O + 2 NADP + S-(Indolylmethylthiohydroximoyl)-L-cysteine (rxn23704; gapfilling)
Indolylmethylthiohydroximate + UDP-GLUCOSE => UDP + Indolylmethyl-desulfoglucosinolate (rxn23705; gapfilling)
H2O + Lecithin <=> Linolenate + 2-Lysophosphatidylcholines (rxn23708; gapfilling)
H2O + Diacylglycerides <=> CPD-409 + Fatty-Acids (rxn23711; gapfilling)
CPD-409 <=> CPD-504 (rxn23712; gapfilling)
ACYL-SN-GLYCEROL-3P + Fatty-Acyl-CoA <=> CoA + L-PHOSPHATIDATE (rxn23713; gapfilling)
1,2-Diacyl-sn-glycerol + Lecithin <=> 2-Lysophosphatidylcholines + Triacylglycerols (rxn23718; gapfilling)
1-18:1-2-16:0-phosphatidylglycerol <=> 2 H+ + 1-(9Z-octadecenoyl)-2-(3E-hexadecenoyl)-sn-glycero-3-phospho-(1'-sn-glycerol) (rxn23722; gapfilling)
1-(9Z-octadecenoyl)-2-(3E-hexadecenoyl)-sn-glycero-3-phospho-(1'-sn-glycerol) <=> 2 H+ + 1-(9Z,12Z-octadecadienoyl)-2-(3E-hexadecenoyl)-sn-glycero-3-phospho-(1'-sn-glycerol) (rxn23724; gapfilling)
1-(9Z,12Z-octadecadienoyl)-2-(3E-hexadecenoyl)-sn-glycero-3-phospho-(1'-sn-glycerol) <=> 2 H+ + 1-(9Z,12Z,15Z-octadecatrienoyl)-2-(3E-hexadecenoyl)-sn-glycero-3-phospho-(1'-sn-glycerol) (rxn23726; gapfilling)
H+ + 6 Glycolate => 4 H2O + 2 CO2 + Acetate + 2 Succinate (rxn23730; gapfilling)
2 Sucrose <=> beta-D-Glucose + Levan n (rxn23736; gapfilling)
H2O + Starch <=> Large-branched-glucans (rxn23742; gapfilling)
H2O + Large-branched-glucans <=> Long-linear-glucans (rxn23743; gapfilling)
H2O + Long-linear-glucans <=> Short-glucans (rxn23744; gapfilling)
alpha-D-Glucose + Long-linear-glucans <=> 2 Short-glucans (rxn23747; gapfilling)
NAD + beta-L-galactose <=> NADH + H+ + L-Galactono-1,4-lactone (rxn23754; gapfilling)
H2O + Carbonyl sulfide <=> CO2 + H+ + H2S (rxn23755; gapfilling)
ATP + L-Lysine + tRNA-Ile2 <=> PPi + AMP + 2 H+ + Lysidine-tRNA-Ile2 (rxn23756; gapfilling)